Organism: Homo sapiens

Complexes listed under this subunit:
- NGFR, [this subunit] [PDB; PDB:7csq]

Subunit: TRADD